LTBP2 (latent transforming growth factor beta binding protein 2)
Signalling relations curated in SPIKE. Organism: Homo sapiens.

- Interacts with: FYN [PMID 17474147]; MTTP [PMID 17474147]; ABL1 [PMID 17474147]; FBLN5 (IP) [PMID 17581631]; SLK [PMID 17474147]